EC 1.14.18.1: tyrosinase (BRENDA) (part 7 of 21)
Reaction: 2 L-dopa + O2 = 2 dopaquinone + 2 H2O

Oozeki, H.; Tajima, R.; Nihei, K.I. Molecular design of potent tyrosinase inhibitors having the bibenzyl skeleton (2008), Bioorg. Med. Chem. Lett., 18, 5252-5254.
Organisms: Agaricus bisporus
Inhibitors (-): 2-[2-(2,4-dihydroxyphenyl)ethyl]-5-(D-xylopyranosyloxy)phenyl D-xylopyranoside (isolated from Chlorophytum arundinaceum (liliaceae)); 2-[2-(2,4-dihydroxyphenyl)ethyl]-5-hydroxyphenyl D-xylopyranoside (isolated from Chlorophytum arundinaceum (liliaceae)); 4,4'-ethane-1,2-diyldibenzene-1,3-diol; 4-[2-(2,4-dihydroxyphenyl)ethyl]-3-hydroxyphenyl D-xylopyranoside (isolated from Chlorophytum arundinaceum (liliaceae)); kojic acid
IC50: 0.00037 mM for 4,4'-ethane-1,2-diyldibenzene-1,3-diol; 0.00043 mM for 4-[2-(2,4-dihydroxyphenyl)ethyl]-3-hydroxyphenyl D-xylopyranoside; 0.00073 mM for 2-[2-(2,4-dihydroxyphenyl)ethyl]-5-(D-xylopyranosyloxy)phenyl D-xylopyranoside; 0.0016 mM for 2-[2-(2,4-dihydroxyphenyl)ethyl]-5-hydroxyphenyl D-xylopyranoside (5times more potent than that of kojic acid); 0.0074 mM for kojic acid
Names used: tyrosinase

Kawamura-Konishi, Y.; Tsuji, M.; Hatana, S.; Asanuma, M.; Kakuta, D.; Kawano, T.; Mukouyama, E.B.; Goto, H.; Suzuki, H. Purification, characterization, and molecular cloning of tyrosinase from Pholiota nameko (2007), Biosci. Biotechnol. Biochem., 71, 1752-1760.
Organisms: Pholiota nameko
Protein: tyr1 (A7BHQ9)
Substrates and products: 3-(3,4-dihydroxyphenyl) propionic acid + 1/2 O2 -> 3-(3,4-dihydroxyphenyl)propionic acid + H2O; 4-t-butylphenol + O2 + AH2 -> 4-t-butyl 1,2-benzoquinone + H2O + A; 4-tert-butylcatechol + 1/2 O2 -> 4-(tert-butyl)benzo-1,2-quinone + H2O; D-dopa + 1/2 O2 -> D-dopaquinone + H2O; dopamine + 1/2 O2 -> dopamine quinone + H2O; L-dopa + 1/2 O2 -> L-dopaquinone + H2O; L-tyrosine + O2 + AH2 -> L-3,4-dihydroxyphenylalanine + H2O + A; p-cresol + O2 + AH2 -> 4-methyl-o-quinone + H2O + A; tyramine + O2 -> 4-(2-aminoethyl)cyclohexa-3,5-diene-1,2-dione + H2O
Metals and ions: copper (enzyme contains 1.9 copper atoms per molecule)
KM: 30.6 mM for p-Cresol; 119 mM for 4-t-butylphenol; 122 mM for dopamine; 136 mM for 4-t-butylcatechol; 1240 mM for 3-(3,4-dihydroxyphenyl) propionic acid; 1930 mM for L-Dopa
kcat: 13.2 s-1 for 4-t-butylphenol; 107 s-1 for p-Cresol; 294 s-1 for 4-t-butylcatechol; 478 s-1 for L-Dopa; 544 s-1 for 3-(3,4-dihydroxyphenyl) propionic acid; 1590 s-1 for dopamine
Specific activity: 412 µmol/min/mg (purification step, Superdex 200)
Source tissue: fruit body
Subunits: monomer
Molecular weight: 35000 Da (by gel filtration chromatography); 42000 Da (by SDS-PAGE)
Names used: monophenol, 3,4-dihydroxy L-phenylalanine (L-DOPA):oxygen oxidoreductase; tyrosinase

Morimura, K.; Yamazaki, C.; Hattori, Y.; Makabe, H.; Kamo, T.; Hirota, M. A tyrosinase inhibitor, Daedalin A, from mycelial culture of Daedalea dickinsii (2007), Biosci. Biotechnol. Biochem., 71, 2837-2840.
Organisms: Agaricus bisporus
Substrates and products: L-tyrosine + O2 + AH2 -> L-dopa + H2O + A
Inhibitors (-): arbutin; daedalin A ((2R)-6-hydroxy-2-hydroxymethyl-2-methyl-2H-chromene from mycelial culture of Daedalea dickinsii)
IC50: daedalin A also shows 1,1-diphenyl-2-picrylhydrazyl scavenging activity (IC50: 16.9 microM) and superoxide anion scavenging activity (IC50: 28.5 microM); 0.194 mM for daedalin A; 0.672 mM for arbutin (daedalin A is 3times more potent than arbutin)
Specific activity: aqueous solution of mushroom tyrosinase (1000 U/ml)
Source tissue: commercial preparation
Names used: tyrosinase

Munoz-Munoz, J.L.; Garcia-Molina, F.; Varon, R.; Rodriguez-Lopez, J.N.; Garcia-Canovas, F.; Tudela, J. Kinetic characterization of the oxidation of esculetin by polyphenol oxidase and peroxidase (2007), Biosci. Biotechnol. Biochem., 71, 390-396.
Organisms: Agaricus bisporus
Substrates and products: esculetin + 1/2 O2 -> 2H-chromene-2,6,7-trione + H2O (demonstration, that esculetin is no inhibitor, but a substrate of mushroom polyphenol oxidase (PPO) and horseradish peroxidase (POD)); L-dopa + 1/2 O2 -> L-dopaquinone + H2O; L-tyrosine + O2 + AH2 -> L-dopa + H2O + A
KM: 0.04 mM for O2 ((KM as a kinetic constant) of the PPO/O2/ESC system at pH 7); 0.041 mM for O2 ((KM as a kinetic constant) of the PPO/O2/ESC system at pH 4.5); 0.63 mM for esculetin ((KM as a kinetic constant) of the PPO/O2/ESC system at pH 7); 0.9 mM for esculetin ((KM as a kinetic constant) of the PPO/O2/ESC system at pH 4.5)
kcat: 551 s-1 for esculetin ((kcat as a kinetic constant) of the PPO/O2/ESC system at pH 4.5); 928 s-1 for esculetin ((kcat as a kinetic constant) of the PPO/O2/ESC system at pH 7)
Specific activity: 1530 µmol/min/mg
Source tissue: commercial preparation
pH optimum: 7 (for polyphenol oxidase (PPO))
pH range: 4.5-7 (assay at pH 4.5.and 7.0)
Purification: by Duckworth and Coleman's procedure, but with two additional chromatographic steps
Names used: polyphenol oxidase; PPO; tyrosinase

Yang, Z.; Yue, Y.J.; Xing, M. Tyrosinase activity in ionic liquids (2008), Biotechnol. Lett., 30, 153-158.
Organisms: Agaricus bisporus
Substrates and products: 4-methylcatechol + 1/2 O2 -> 4-methyl-1,2-benzoquinone + H2O (oxidation of the substrate with NaIO4 in CHCl3, and [P]CHCl3)
KM: 0.3 mM for 4-methylcatechol (in aqueous solution); 0.5 mM for 4-methylcatechol (in CHCl3); 33 mM for 4-methylcatechol (in 1-butyl-3-methylimidazolium hexafluorophosphate, much higher than those obtained in CHCl3 and aqueous solution)
Specific activity: activity of mushroom tyrosinase is studied in three ionic liquids, 1-butyl-3-methylimidazolium hexafluorophosphate (1-butyl-3-methylimidazolium hexafluorophosphate), 1-butyl-3-methylimidazolium tetrafluoroborate ([BMIm][BF4]) and 1-butyl-3-methylimidazolium methylsulfate ([BMIm] [MeSO4]), and is compared to that in chloroform. Enzyme follows in ionic liquids basically the same catalytic mechanism as in water
Temperature optimum: 20 °C (optimal reaction temperature for the enzyme in chloroform); 45 °C (optimal reaction temperature for the enzyme in aqueous solution); 50 °C (optimal reaction temperature of the enzyme in 1-butyl-3-methylimidazolium hexafluorophosphate should be higher than 50°C, which is higher than the one for the enzyme in chloroform (20°C) and in aqueous solution (45°C))
Temperature range: 20-50 °C
Purification: enzyme is extracted into 100 ml phosphate buffer (50 mM, pH 6.0) and crudely purified from fresh mushrooms (50 g) and then adsorbed onto celite (2 g) and dried in a vacuum oven
Names used: polyphenol oxidase; tyrosinase

Nesterov, A.; Zhao, J.; Minter, D.; Hertel, C.; Ma, W.; Abeysinghe, P.; Hong, M.; Jia, Q. 1-(2,4-dihydroxyphenyl)-3-(2,4-dimethoxy-3-methylphenyl)propane, a novel tyrosinase inhibitor with strong depigmenting effects (2008), Chem. Pharm. Bull., 56, 1292-1296.
Organisms: Agaricus bisporus, Mus musculus
Substrates and products: L-dopa + 1/2 O2 -> L-dopaquinone + H2O [Mus musculus, Agaricus bisporus]
Inhibitors (-): 1-(2,4-dihydroxyphenyl)-3-(2,4-dimethoxy-3-methylphenyl)propane (tyrosinase inhibitor with strong depigmenting effects, found in the medicinal plant Dianella ensifolia. Synthetic and plant derived versions of the enzyme inhibit mushroom tyrosinase with similar potencies) [Agaricus bisporus]; 1-(2,4-dihydroxyphenyl)-3-(2,4-dimethoxy-3-methylphenyl)propane (tyrosinase inhibitor with strong depigmenting effects, found in the medicinal plant Dianella ensifolia. 22times more potent than kojic acid) [Mus musculus]; 2-[3-(2,4-dimethoxy-3-methylphenyl)propyl]benzene-1,4-diol (plant-derived diarylpropane tyrosinase inhibitor) [Agaricus bisporus]; 4-[3-(2-hydroxy-5-methoxyphenyl)propyl]benzene-1,3-diol (plant-derived diarylpropane tyrosinase inhibitor) [Agaricus bisporus]; kojic acid (commonly used tyrosinase inhibitor) [Agaricus bisporus]; kojic acid [Mus musculus]
Ki: 0.0003 mM for 1-(2,4-dihydroxyphenyl)-3-(2,4-dimethoxy-3-methylphenyl)propane (inhibition is competitive and reversible, about 15times more potent than kojic acid) [Agaricus bisporus]; 0.0043 mM for kojic acid [Agaricus bisporus]
IC50: 0.00024 mM for 1-(2,4-dihydroxyphenyl)-3-(2,4-dimethoxy-3-methylphenyl)propane [Agaricus bisporus]; 0.001 mM for 2-[3-(2,4-dimethoxy-3-methylphenyl)propyl]benzene-1,4-diol [Agaricus bisporus]; 0.012 mM for 1-(2,4-dihydroxyphenyl)-3-(2,4-dimethoxy-3-methylphenyl)propane [Mus musculus]; 0.024 mM for 4-[3-(2-hydroxy-5-methoxyphenyl)propyl]benzene-1,3-diol [Agaricus bisporus]; 0.273 mM for kojic acid [Mus musculus]
Source tissue: B16-F1 cell (mouse melanoma cell) [Mus musculus]; commercial preparation [Agaricus bisporus]
Names used: dopa oxidase (DOPA oxidase activity of murine tyrosinase) [Mus musculus]; tyrosinase [Agaricus bisporus]

Kennedy, L.J.; Selvi, P.K.; Padmanabhan, A.; Hema, K.N.; Sekaran, G. Immobilization of polyphenol oxidase onto mesoporous activated carbons --isotherm and kinetic studies (2007), Chemosphere, 69, 262-270.
Organisms: Solanum tuberosum
Substrates and products: L-dopa + 1/2 O2 -> L-dopaquinone + H2O; L-tyrosine + O2 + AH2 -> L-dopa + H2O + A
KM: kinetic parameters for free and immobilized enzymes, determined according to the Michaelis-Menten equation, show a lower Km value for PPO-MAC400 than for the free enzyme, indicating higher affinity towards substrate, while PPO-MAC200 exhibits a higher Km value
Specific activity: PPO is immobilized onto MAC400 and MAC200 at various enzyme activities 50000, 100000, 200000, 300000 U/l, at pH 5-8, and at temperature ranging from 10 to 40°C. The optimum conditions for immobilization of PPO onto MAC400 and MAC200 are temperature 40°C, pH 5 and at PPO activity equal to 300000 U/l
pH optimum: 5 (the optimum conditions for immobilization of PPO onto MAC400 and MAC200 are temperature 40°C, pH 5 and at PPO activity equal to 300000 U/l)
pH range: 5-8 (PPO is immobilized onto MAC400 and MAC200 at various enzyme activities 50000, 100000, 200000, 300000 U/l, at pH 5-8, and at temperature ranging from 10 to 40°C)
Temperature optimum: 40 °C (the optimum conditions for immobilization of PPO onto MAC400 and MAC200 are temperature 40°C, pH 5 and at PPO activity equal to 300000 U/l)
Temperature range: 10-40 °C (PPO is immobilized onto MAC400 and MAC200 at various enzyme activities 50000, 100000, 200000, 300000 U/l, at pH 5-8, and at temperature ranging from 10 to 40°C)
Names used: polyphenol oxidase; PPO

Hristova, R.; Dolashki, A.; Voelter, W.; Stevanovic, S.; Dolashka-Angelova, P. o-Diphenol oxidase activity of molluscan hemocyanins (2008), Comp. Biochem. Physiol. B, 149, 439-446.
Organisms: Helix vulgaris, Rapana venosa
Protein: garden snail [Helix vulgaris]; marine snail [Rapana venosa]
Substrates and products: diphenol + O2 <=> ? [Helix vulgaris]; L-dopa + 1/2 O2 -> L-dopaquinone + H2O [Rapana venosa, Helix vulgaris]; o-diphenol + 1/2 O2 -> ? [Rapana venosa, Helix vulgaris]
KM: 0.77 mM for L-Dopa [Helix vulgaris]; 2.86 mM for diphenol (the Km value is very close to those of Helix pomatia and Sepia officinalis Hcs, but several times higher compared to those of Rapana and Octopus Hcs) [Helix vulgaris]; 23.81 mM for o-Diphenol (Rapana venosa RvH2 (subunits)) [Rapana venosa]; 28.57 mM for o-Diphenol (Rapana venosa native (didecamers)) [Rapana venosa]
kcat: 1.8 s-1 for L-Dopa [Helix vulgaris]; 2.66 s-1 for o-Diphenol (Rapana venosa native (didecamers)) [Rapana venosa]; 3.5 s-1 for o-Diphenol (Rapana venosa RvH2 (subunits)) [Rapana venosa]; 4.48 s-1 for diphenol [Helix vulgaris]
Subunits: dimer (the dimers shows both, diphenol and L-Dopa activity due to a more open active sites of the enzyme and better access of the substrates) [Helix vulgaris]
pH optimum: 6.8 (assay at) [Helix vulgaris]
Temperature optimum: 25 °C (assay at) [Helix vulgaris]
Names used: o-diphenol oxidase [Rapana venosa, Helix vulgaris]; tyrosinase [Rapana venosa, Helix vulgaris]

McMahon, A.M.; Doyle, E.M.; Brooks, S.; OConnor, K.E. Biochemical characterization of the coexisting tyrosinase and laccase in the soil bacterium Pseudomonas putida F6 (2007), Enzyme Microb. Technol., 40, 1435-1441.
Organisms: Pseudomonas putida, Pseudomonas putida F6
Protein: soil bacterium. The coexistence of this tyrosinase with a laccase in Pseudomonas putida F6 is reported and both activities characterised [Pseudomonas putida, Pseudomonas putida F6]
Substrates and products: alpha-methyl-DL-tyrosine + O2 + AH2 -> N-methyl-DL-dopa + H2O + A [Pseudomonas putida, Pseudomonas putida F6]; alpha-methyl-L-tyrosine + O2 + AH2 -> N-methyl-L-dopa + H2O + A [Pseudomonas putida]; L-dopa + 1/2 O2 -> L-dopaquinone + H2O (1.5fold higher affinity for L-tyrosine compared to L-dopa) [Pseudomonas putida, Pseudomonas putida F6]; L-tyrosine + O2 + AH2 -> L-dopa + H2O + A (1.5fold higher affinity for L-tyrosine compared to L-dopa) [Pseudomonas putida, Pseudomonas putida F6]
Metals and ions: copper [Pseudomonas putida]
KM: 0.23 mM for L-tyrosine [Pseudomonas putida]; 0.33 mM for L-Dopa [Pseudomonas putida]; 1.12 mM for alpha-methyl-DL-tyrosine [Pseudomonas putida]; 3.07 mM for alpha-methyl-L-tyrosine [Pseudomonas putida]
Specific activity: 0.02912 µmol/min/mg (CE, purification, monophenolase activity) [Pseudomonas putida]; 0.05512 µmol/min/mg (CE, purification, diphenolase activity) [Pseudomonas putida]; 0.375 µmol/min/mg (DEAE-sepharose, purification of Pseudomonas putida F6 tyrosinase, monophenolase activity) [Pseudomonas putida]; 0.8125 µmol/min/mg (DEAE-sepharose, purification, diphenolase activity) [Pseudomonas putida]; 2.143 µmol/min/mg (mono Q, specific activity (units/mg) purification, monophenolase activity) [Pseudomonas putida]; 2.964 µmol/min/mg (gel filtration, purification, monophenolase activity) [Pseudomonas putida]; 3.058 µmol/min/mg (gel slice, purification, monophenolase activity) [Pseudomonas putida]; 4.725 µmol/min/mg (mono Q, purification, diphenolase activity) [Pseudomonas putida]; 4.818 µmol/min/mg (gel filtration, purification, diphenolase activity) [Pseudomonas putida]; 5.463 µmol/min/mg (gel slice, purification, diphenolase activity) [Pseudomonas putida]
Localisation: cytoplasm [Pseudomonas putida]
Subunits: monomer (1 * 36000-39000 SDS-PAGE) [Pseudomonas putida]
Molecular weight: 36000 Da (determination by gel filtration chromatography) [Pseudomonas putida]; 39000 Da (determination by SDS-PAGE) [Pseudomonas putida]
pH optimum: 7 (assay at) [Pseudomonas putida]
Temperature optimum: 30 °C (assay at) [Pseudomonas putida]
Thermal stability: 30 °C (stable over a broad range of temperatures and are most stable at 30°C) [Pseudomonas putida]
Stability: monophenolase and diphenolase activities of tyrosinase are relatively stable across a broad range of pH values with maximum stability at pH 5.0 and 4.0. [Pseudomonas putida]
Purification: combination of anion exchange chromatography, gel filtration and gel slicing [Pseudomonas putida]
Names used: tyrosinase [Pseudomonas putida]

Dogan, S.; Salman, U. Partial characterization of lettuce (Lactuca sativa L.) polyphenol oxidase (2007), Eur. Food Res. Technol., 226, 93-103.
Organisms: Lactuca sativa
Substrates and products: 4-methylcatechol + 1/2 O2 -> 4-methyl-1,2-benzoquinone + H2O (diphenolic substrate); catechol + 1/2 O2 -> 1,2-benzoquinone + H2O (diphenolic substrate); pyrogallol is the most suitable substrate, followed by catechol and 4-methylcatechol. No activity is detected toward L-tyrosine, a monophenolic substrate; pyrogallol + 1/2 O2 -> ? (a triphenolic substrate)
Inhibitors (-): 4-Aminobenzoic acid; ascorbic acid; glutathione (most potent inhibitor for Lactuca sativa L. PPO); tropolone
Ki: 0.00179 mM for glutathione (at an inhibitor concentration of 0.0233 mM, with catechol as a substrate, mixed inhibition); 0.00222 mM for glutathione (at an inhibitor concentration of 0.02 mM, with catechol as a substrate, mixed inhibition); 0.00444 mM for glutathione (at an inhibitor concentration of 0.0133 mM, with catechol as a substrate, mixed inhibition); 0.0177 mM for tropolone (at an inhibitor concentration of 0.0333 mM, with 4-methylcatechol as a substrate, mixed inhibition); 0.0205 mM for glutathione (at an inhibitor concentration of 0.267 mM, with 4-methylcatechol as a substrate, competitive inhibition); 0.0259 mM for glutathione (at an inhibitor concentration of 0.233 mM, with 4-methylcatechol as a substrate, competitive inhibition); 0.0314 mM for tropolone (at an inhibitor concentration of 0.133 mM, with 4-methylcatechol as a substrate, mixed inhibition); 0.0439 mM for tropolone (at an inhibitor concentration of 0.366 mM, with 4-methylcatechol as a substrate, mixed inhibition); 0.0477 mM for tropolone (at an inhibitor concentration of 0.333 mM, with catechol as a substrate, competitive inhibition); 0.0555 mM for glutathione (at an inhibitor concentration of 0.167 mM, with 4-methylcatechol as a substrate, competitive inhibition); 0.0581 mM for ascorbic acid (at an inhibitor concentration of 0.2 mM, with 4-methylcatechol as a substrate, competitive inhibition); 0.0607 mM for tropolone (at an inhibitor concentration of 0.667 mM, with catechol as a substrate, competitive inhibition); 0.0667 mM for ascorbic acid (at an inhibitor concentration of 0.0126 mM, with pyrogallol as a substrate, mixed inhibition); 0.0678 mM for ascorbic acid (at an inhibitor concentration of 0.233 mM, with 4-methylcatechol as a substrate, competitive inhibition); 0.0686 mM for tropolone (at an inhibitor concentration of 2.67 mM, with catechol as a substrate, competitive inhibition); 0.082 mM for ascorbic acid (at an inhibitor concentration of 0.1 mM, with 4-methylcatechol as a substrate, competitive inhibition); 0.1 mM for ascorbic acid (at an inhibitor concentration of 0.0082 mM, with pyrogallol as a substrate, mixed inhibition); 0.133 mM for ascorbic acid (at an inhibitor concentration of 0.057 mM, with pyrogallol as a substrate, mixed inhibition); 0.133 mM for ascorbic acid (at an inhibitor concentration of 0.133 mM, with catechol as a substrate, mixed inhibition); 0.15 mM for 4-Aminobenzoic acid (at an inhibitor concentration of 0.1 mM, with 4-methylcatechol as a substrate, mixed inhibition); 0.2 mM for 4-Aminobenzoic acid (at an inhibitor concentration of 0.133 mM, with 4-methylcatechol as a substrate, mixed inhibition); 0.243 mM for 4-Aminobenzoic acid (at an inhibitor concentration of 0.243 mM, with 4-methylcatechol as a substrate, mixed inhibition); 0.3 mM for ascorbic acid (at an inhibitor concentration of 0.1 mM, with catechol as a substrate, mixed inhibition); 0.367 mM for ascorbic acid (at an inhibitor concentration of 0.0408 mM, with catechol as a substrate, mixed inhibition)
IC50: 0.011 mM for tropolone (using pyrogallol as a substrate); 0.0114 mM for glutathione (using pyrogallol as a substrate); 0.013 mM for tropolone (using catechol as a substrate); 0.0167 mM for glutathione (using 4-methylcatechol as a substrate); 0.0662 mM for glutathione (using catechol as a substrate); 0.0672 mM for ascorbic acid (using pyrogallol as a substrate); 0.215 mM for 4-Aminobenzoic acid (using 4-methylcatechol as a substrate); 0.22 mM for ascorbic acid (using catechol as a substrate); 0.221 mM for ascorbic acid (using 4-methylcatechol as a substrate); 0.413 mM for tropolone (using 4-methylcatechol as a substrate); 1.52 mM for 4-Aminobenzoic acid (using catechol as a substrate); 4.13 mM for 4-Aminobenzoic acid (using pyrogallol as a substrate)
KM: 2000 mM for 4-methylcatechol; 2250 mM for catechol; 3000 mM for pyrogallol
pH optimum: optimum pH values for lettuce PPO are determined in pH ranges of 4-9; 6.5 (for 4-methylcatechol as substrate); 7.5 (for pyrogallol as substrate); 8 (for catechol as substrate)
Temperature optimum: 30 °C (for 4-methylcatechol and for pyrogallol as substrate); 40 °C (for catechol as substrate)
Temperature range: 20-75 °C (thermal inactivation of PPO is investigated at 35, 55 and 75°C. The optimum temperature at 30 and 40°C. PPO activity is also measured at temperatures ranging from 20 to 60°C by using different substrates. The enzyme activity decreases with increasing temperature)
Thermal stability: thermal inactivation of PPO is investigated at 35, 55 and 75°C. Results of the heat inactivation studies suggest that PPO belongs to the group of heat-stable enzymes
Purification: partially purified by ammonium sulfate ((NH4)2SO4) precipitation and dialysis
Names used: polyphenol oxidase; PPO

Liu, J.; Cao, R.; Yi, W.; Ma, C.; Wan, Y.; Zhou, B.; Ma, L.; Song, H. A class of potent tyrosinase inhibitors: Alkylidenethiosemicarbazide compounds (2009), Eur. J. Med. Chem., 44, 1773-1778.
Organisms: Agaricus bisporus
Substrates and products: L-dopa + 1/2 O2 -> L-dopaquinone + H2O
Inhibitors (-): 1-(1-(4-methoxyphenyl)propan-2-ylidene)-thiosemicarbazide; 1-(2,5-dimethyl-1H-pyrrol-1-yl)thiourea; 1-(3-methylbutylidene)thiosemicarbazide; 1-(3-oxocyclohexylidene)thiosemicarbazide; 1-(3-phenylallylidene)thiosemicarbazide; 1-(4-(4-hydroxyphenyl)butan-2-ylidene)-thiosemicarbazide; 1-(4-methylpent-3-en-2-ylidene) thiosemicarbazide; 1-(but-2-enylidene)thiosemicarbazide; 1-(butan-2-ylidene)thiosemicarbazide; 1-(propan-2-ylidene)thiosemicarbazide (most potent inhibitor); 1-cyclohexylidenethiosemicarbazide; 1-cyclopentylidenethiosemicarbazide; 1-ethylidenethiosemicarbazide; 1-propylidenethiosemicarbazide; 4-methoxycinnamic acid; arbutin
IC50: 0.000086 mM for 1-(propan-2-ylidene)thiosemicarbazide (most potent inhibitor); 0.00017 mM for 1-cyclopentylidenethiosemicarbazide; 0.0002 mM for 1-propylidenethiosemicarbazide; 0.00023 mM for 1-ethylidenethiosemicarbazide; 0.00028 mM for 1-(butan-2-ylidene)thiosemicarbazide; 0.00042 mM for 1-(1-(4-methoxyphenyl)propan-2-ylidene)-thiosemicarbazide; 0.00054 mM for 1-(4-(4-hydroxyphenyl)butan-2-ylidene)-thiosemicarbazide; 0.00062 mM for 1-(3-methylbutylidene)thiosemicarbazide; 0.00085 mM for 1-(2,5-dimethyl-1H-pyrrol-1-yl)thiourea; 0.00095 mM for 1-cyclohexylidenethiosemicarbazide; 0.001 mM for 1-(but-2-enylidene)thiosemicarbazide; 0.0027 mM for 1-(3-phenylallylidene)thiosemicarbazide; 0.0115 mM for 1-(4-methylpent-3-en-2-ylidene) thiosemicarbazide; 0.0151 mM for 1-(3-oxocyclohexylidene)thiosemicarbazide; 0.41 mM for 4-methoxycinnamic acid; 10.4 mM for arbutin
Specific activity: 5360 µmol/min/mg
Source tissue: commercial preparation
pH optimum: 6.8 (assay at)
Names used: tyrosinase

Nillius, D.; Jaenicke, E.; Decker, H. Switch between tyrosinase and catecholoxidase activity of scorpion hemocyanin by allosteric effectors (2008), FEBS Lett., 582, 749-754.
Organisms: Pandinus imperator
Substrates and products: dopamine + 1/2 O2 -> dopamine quinone + H2O; L-dopa + 1/2 O2 -> L-dopaquinone + H2O; tyramine + O2 -> 4-(2-aminoethyl)cyclohexa-3,5-diene-1,2-dione + H2O
Metals and ions: Mg2+ (the enzymatic activity of the SDS-treated hemocyanin can be switched between that of catechol oxidase and that of tyrosinase by addition of Mg2+-ions)
Source tissue: hemolymph
Subunits: 24-mer (24meric hemocyanin from the scorpion Pandinus imperator can be converted from a respiratory protein into an enzyme with tyrosinase or catecholoxidase activities by treatment with SDS)
Names used: tyrosinase

Gawlik-Dziki, U.; Szymanowska, U.; Baraniak, B. Characterization of polyphenol oxidase from broccoli (Brassica oleracea var. botrytis italica) florets (2007), Food Chem., 105, 1047-1053.
Organisms: Brassica oleracea
Protein: var. botrytis italica
Substrates and products: 4-methylcatechol + 1/2 O2 -> 4-methyl-1,2-benzoquinone + H2O; caffeic acid + 1/2 O2 -> caffeoyl quinone + H2O; catechol + 1/2 O2 -> 1,2-benzoquinone + H2O; chlorogenic acid + 1/2 O2 -> chlorogenoquinone + H2O; ferulic acid + O2 + AH2 -> (2E)-3-(3,4-dihydroxy-5-methoxyphenyl)prop-2-enoic acid + H2O + A; enzyme catalyzes two distinct reactions: the o-hydroxylation of monophenols to o-diphenols (acts like cresolase (E.C. 1.14.18.1.)) and the oxidation of o-diphenols to o-quinones (acts like catecholase (E.C. 1.10.3.2.)). No activity towards monophenols (tyrosine) and low activity - towards trihydroxyphenol-phloroglucinol; phloroglucinol + 1/2 O2 -> ?; vanillin + O2 + AH2 -> 3,4-dihydroxy-5-methoxybenzaldehyde + H2O + A
Inhibitors (-): ascorbic acid (noncompetitive inhibition); Citric acid (noncompetitive inhibition); EDTA (sodium salt of ethylenediaminetetraacetic acid, uncompetitive inhibition); sodium sulphate (most effective inhibitor, noncompetitive inhibition)
Ki: 0.0317 mM for Sodium sulfate (4-methyl catechol as a substrate); 0.056 mM for ascorbic acid (catechol as a substrate); 0.068 mM for EDTA (catechol as a substrate); 0.074 mM for Citric acid (4-methyl catechol as a substrate); 0.082 mM for Citric acid (catechol as a substrate); 0.082 mM for Sodium sulfate (catechol as a substrate); 0.088 mM for ascorbic acid (4-methyl catechol as a substrate); 0.188 mM for EDTA (4-methyl catechol as a substrate)
KM: 12.34 mM for catechol (polyphenol oxidase shows the best activity toward catechol and 4-methyl catechol); 21 mM for 4-methyl catechol (polyphenol oxidase shows the best activity toward catechol and 4-methyl catechol)
Specific activity: purification of PPO from broccoli florets. Specific activity of crude 800, ammonium sulfate precipitation 3058, DEAE 20425, G-50 31430, G-100 37953 U/min/mg protein
Source tissue: floret
Molecular weight: 51300 Da (SDS-PAGE); 57000 Da (gel filtration)
pH range: 5.7 (the optimum pH for broccoli PPO is 5.7 with catechol and 4-methylcatechol as substrates)
Purification: extracted and purified through (NH4)2SO4 precipitation, ion-exchange and gel filtration chromatography
Names used: polyphenol oxidase (acts like cresolase and catecholase)

Ayaz, F.A.; Demir, O.; Torun, H.; Kolcuoglu, Y.; Colak, A. Characterization of polyphenoloxidase (PPO) and total phenolic contents in medlar (Mespilus germanica L.) fruit during ripening and over ripening (2007), Food Chem., 106, 291-298.
Organisms: Mespilus germanica
Substrates and products: 4-methylcatechol + 1/2 O2 -> 4-methyl-1,2-benzoquinone + H2O (best substrate); catechol + 1/2 O2 -> 1,2-benzoquinone + H2O; L-3,4-dihydroxyphenylalanine + 1/2 O2 -> L-dopaquinone + H2O; L-tyrosine + O2 + AH2 -> L-dopa + H2O + A
Inhibitors (-): Al3+ (strongly inhibited diphenolase activity at ripening stage 1 and 2); ascorbic acid; Ca2+ (strongly inhibited diphenolase activity at ripening stage 3); Cu2+ (strongly inhibited diphenolase activity at ripening stage 1 and 2); Hg2+ (strongly inhibited diphenolase activity at ripening stage 1 and 2); Sodium azide; Sodium metabisulfite (for all ripening stages sodium metabisulfite inhibits PPO activity); Thiourea
IC50: 0.05 mM for Sodium azide (at ripening stage 3); 0.06 mM for Sodium azide (at ripening stage 1); 0.06 mM for Sodium azide (at ripening stage 2); 0.08 mM for ascorbic acid (at ripening stage 3); 0.09 mM for ascorbic acid (at ripening stage 1); 0.1 mM for ascorbic acid (at ripening stage 2); 1.49 mM for Thiourea (at ripening stage 3); 1.5 mM for Thiourea (at ripening stage 1); 1.73 mM for Thiourea (at ripening stage 2); 9 mM for Sodium metabisulfite (at ripening stage 3); 23.8 mM for Sodium metabisulfite (at ripening stage 1); 41 mM for Sodium metabisulfite (at ripening stage 2)
Source tissue: fruit
pH optimum: 4 (ripening stage 2); 5 (ripening stage 3); 7 (ripening stage 1, highest enzyme activity throughout ripening)
pH range: 3-9
Temperature optimum: 20 °C (ripening stage 2); 30 °C (ripening stage 1 and 3)
Names used: polyphenoloxidase

Gawlik-Dziki, U.; Zlotek, U.; Swieca, M. Characterization of polyphenol oxidase from butter lettuce (Lactuca sativa var. capitata L.) (2007), Food Chem., 107, 129-135.
Organisms: Lactuca sativa
Protein: var. capitata L.
Substrates and products: 4-methylcatechol + 1/2 O2 -> 4-methyl-1,2-benzoquinone + H2O (PPO from butter lettuce shows a higher affinity to 4-methylcatechol than to catechol); caffeic acid + 1/2 O2 -> caffeoyl quinone + H2O; catechol + 1/2 O2 -> o-benzoquinone + H2O (PPO from butter lettuce shows a higher affinity to 4-methylcatechol than to catechol); chlorogenic acid + 1/2 O2 -> chlorogenoquinone + H2O; ferulic acid + O2 + AH2 -> (2E)-3-(3,4-dihydroxy-5-methoxyphenyl)prop-2-enoic acid + H2O + A; no activity with vanillin and tyrosine as a substrate
Inhibitors (-): ascorbic acid (in descending order of inhibition potency: p-hydroxybenzoic acid > glutathione = ascorbic acid > L-cysteine > EDTA > citric acid); Citric acid (in descending order of inhibition potency: p-hydroxybenzoic acid > glutathione = ascorbic acid > L-cysteine > EDTA > citric acid); EDTA (in descending order of inhibition potency: p-hydroxybenzoic acid > glutathione = ascorbic acid > L-cysteine > EDTA > citric acid); glutathione (in descending order of inhibition potency: p-hydroxybenzoic acid > glutathione = ascorbic acid > L-cysteine > EDTA > citric acid); L-cysteine (in descending order of inhibition potency: p-hydroxybenzoic acid > glutathione = ascorbic acid > L-cysteine > EDTA > citric acid); p-hydroxybenzoic acid (in descending order of inhibition potency: p-hydroxybenzoic acid > glutathione = ascorbic acid > L-cysteine > EDTA > citric acid)
IC50: 4.54 mM for p-hydroxybenzoic acid; 4.61 mM for ascorbic acid; 4.7 mM for glutathione; 10.39 mM for L-cysteine; 26.4 mM for EDTA; 62.91 mM for Citric acid
KM: 1 mM for 4-methylcatechol; 3.2 mM for catechol
Specific activity: 26285 U/mg. An increase in absorbance of 0.001 min-1 is taken as one Unit of enzyme activity. G-100, purification step
Molecular weight: 60000 Da (SDS-PAGE)
pH optimum: 5.5 (catechol as a substrate); 6.8 (4-methylcatechol as a substrate)
Temperature optimum: 35 °C
pH stability: PPO activity, as a function of pH, is determined under standard conditions using various buffers in the pH buffering range 2.0-12.0
Thermal stability: 30-40 °C (enzyme is relatively stable at 30°C and 40°C. Thermal stability of partially purified PPO is investigated at pH 6.8 at various constant of temperatures from 25°C to 70°C using incubation time from 10 to 60 min. Residual PPO activity is then measured using 10 mM catechol substrate)
Purification: partial purification
Names used: polyphenol oxidase; PPO (enzyme catalyses two distinct reactions: the o-hydroxylation of monophenols to o-diphenols (acts like cresolase) (E.C. 1.14.18.1) and the oxidation of o-diphenols to o-quinones (acts like catecholase) (E.C. 1.10.3.2))

Kumar, V.B.; Mohan, T.C.; Murugan, K. Purification and kinetic characterization of polyphenol oxidase from Barbados cherry (Malpighia glabra L.) (2008), Food Chem., 110, 328-333.
Organisms: Malpighia glabra
Protein: the Barbados cherry (Malpighia glabra L.) has a very short shelf life under ambient conditions due to skin colour loss and quality deterioration during storage
Substrates and products: 4-methylcatechol + 1/2 O2 -> 4-methyl-1,2-benzoquinone + H2O (efficient diphenolic substrates for cherry PPO); caffeic acid + 1/2 O2 -> caffeoyl quinone + H2O; catechol + 1/2 O2 -> 1,2-benzoquinone + H2O (efficient diphenolic substrates for cherry PPO); D-tyrosine + O2 + AH2 -> L-3,4-dihydroxyphenylalanine + H2O + A; ferulic acid + O2 + AH2 -> (2E)-3-(3,4-dihydroxy-5-methoxyphenyl)prop-2-enoic acid + H2O + A; L-dopa + 1/2 O2 -> L-dopaquinone + H2O; substrate-binding site of cherry PPO has a high affinity for small o-diphenols, such as catechol, 4-methylcatechol or L-dopa, and less affinity for the larger o-diphenols, caffeic acid, and triphenol-pyrogallol; pyrogallol + 1/2 O2 -> ?
Metals and ions: copper (inhibitors such as sodium diethyl dithiocarbamate and thiourea, which combine with the copper moiety in the enzyme, are generally potent inhibitors of PPO. The inhibitors are copper-chelating agents and they suppress browning activities in which copper is directly involved in the oxidation of phenolic compounds)
Inhibitors (-): 2-mercaptoethanol (evaluated for effectiveness as an inhibitor of PPO activity, using catechol as the substrate); CaCl2 (evaluated for effectiveness as an inhibitor of PPO activity, using catechol as the substrate); EDTA (evaluated for effectiveness as an inhibitor of PPO activity, using catechol as the substrate); L-ascorbate (significantly inhibits PPO activity, evaluated for effectiveness as an inhibitor of PPO activity, using catechol as the substrate); L-cysteine (significantly inhibits PPO activity, evaluated for effectiveness as an inhibitor of PPO activity, using catechol as the substrate); Sodium azide (evaluated for effectiveness as an inhibitor of PPO activity, using catechol as the substrate); Sodium diethyl dithiocarbamate (SDDC, significantly inhibits PPO activity, evaluated for effectiveness as an inhibitor of PPO activity, using catechol as the substrate. Inhibitors such as sodium diethyl dithiocarbamate and thiourea, which combine with the copper moiety in the enzyme, are generally potent inhibitors of PPO. The inhibitors are copper-chelating agents and they suppress browning activities in which copper is directly involved in the oxidation of phenolic compounds); Sodium metabisulfite (evaluated for effectiveness as an inhibitor of PPO activity, using catechol as the substrate); Thiourea (evaluated for effectiveness as an inhibitor of PPO activity, using catechol as the substrate. Inhibitors such as sodium diethyl dithiocarbamate and thiourea, which combine with the copper moiety in the enzyme, are generally potent inhibitors of PPO. The inhibitors are copper-chelating agents and they suppress browning activities in which copper is directly involved in the oxidation of phenolic compounds)
KM: 1.24 mM for pyrogallol; 3.6 mM for caffeic acid; 4.1 mM for L-Dopa; 5.2 mM for catechol; 6.9 mM for 4-methylcatechol
Specific activity: 40192 U/mg, phenyl sepharose, purification profile of Barbados cherry PPO. One Unit of enzyme activity is defined as the amount of enzyme that caused an increase in absorbance of 0.001 min-1
Subunits: heterodimer (1 * 52000 + 1 * 38000, the electrophoretic pattern of cherry PPO in SDS-PAGE reveals two dominant bands with molecular masses of 52 and 38 kDa)
Molecular weight: 38000 Da (1 * 52000 + 1 * 38000, the electrophoretic pattern of cherry PPO in SDS-PAGE reveals two dominant bands with molecular masses of 52 and 38 kDa); 52000 Da (1 * 52000 + 1 * 38000, the electrophoretic pattern of cherry PPO in SDS-PAGE reveals two dominant bands with molecular masses of 52 and 38 kDa)
pH optimum: 5.2 (optimum pH of cherry PPO, with D-tyrosine as substrate); 5.4 (optimum pH of cherry PPO, with caffeic acid as substrate); 5.6 (optimum pH of cherry PPO, with ferulic acid as substrate); 6.6 (optimum pH of cherry PPO, with L-dopa as substrate); 7 (optimum pH of cherry PPO, with 4-methylcatechol as substrate); 7 (optimum pH of cherry PPO, with catechol as substrate); 8 (optimum pH of cherry PPO, with pyrogallol as substrate)
Temperature optimum: 24 °C (optimum temperature of cherry PPO, with caffeic acid as substrate); 25 °C (optimum temperature of cherry PPO, with ferulic acid as substrate); 30 °C (optimum temperature of cherry PPO, with pyrogallol as substrate); 36 °C (optimum temperature of cherry PPO, with 4-methylcatechol as substrate); 40 °C (optimum temperature of cherry PPO, with catechol as substrate); 41 °C (optimum temperature of cherry PPO, with L-dopa as substrate); 47 °C (optimum temperature of cherry PPO, with D-tyrosine as substrate)
Thermal stability: enzyme is relatively stable at 60°C, with 55% loss of activity, unstable at temperatures above 75°C. The enzyme is incubated at different temperatures (45-85°C) for 30 min and, after cooling, the residual enzyme activity is measured
Purification: extracted and purified through ammonium sulfate precipitation, gel filtration, and affinity chromatography
Application: food industry (browning in fruits and vegetables is recognized as a serious problem in the food industry. Further studies are warranted to understand the PPO inhibitor in relation to the browning reaction of fruit during storage and processing)
Names used: polyphenol oxidase; PPO